Ortholog: Casjensviridae DNA polymerase
KEGG ortholog K26631
Symbol: pol

[Functional classification]
  KEGG Orthology (KO) > Not Included in Pathway or Brite > Unclassified: genetic information processing > Viral proteins
